Tph2+Slc18a1
Organism: Mus musculus

Receptors in cell-cell communication lists:
- Htr1a (5-hydroxytryptamine receptor 1A): listed by CellChatDB v2; 5-HT signalling; non-protein signaling; PMID 23328530
- Htr1b (5-hydroxytryptamine receptor 1B): listed by CellChatDB v2; 5-HT signalling; non-protein signaling; PMID 23328530
- Htr1d (5-hydroxytryptamine receptor 1D): listed by CellChatDB v2; 5-HT signalling; non-protein signaling; PMID 23328530
- Htr1e: listed by CellChatDB v2; 5-HT signalling; non-protein signaling; PMID 23328530
- Htr1f (5-hydroxytryptamine receptor 1F): listed by CellChatDB v2; 5-HT signalling; non-protein signaling; PMID 23328530
- Htr2a (5-hydroxytryptamine receptor 2A): listed by CellChatDB v2; 5-HT signalling; non-protein signaling; PMID 23328530
- Htr2b (5-hydroxytryptamine receptor 2B): listed by CellChatDB v2; 5-HT signalling; non-protein signaling; PMID 23328530
- Htr2c (5-hydroxytryptamine receptor 2C): listed by CellChatDB v2; 5-HT signalling; non-protein signaling; PMID 23328530
- Htr3a+Htr3b: listed by CellChatDB v2; 5-HT signalling; non-protein signaling; PMID 23328530
- Htr4 (5-hydroxytryptamine receptor 4): listed by CellChatDB v2; 5-HT signalling; non-protein signaling; PMID 23328530
- Htr5a (5-hydroxytryptamine receptor 5A): listed by CellChatDB v2; 5-HT signalling; non-protein signaling; PMID 23328530
- Htr6 (5-hydroxytryptamine receptor 6): listed by CellChatDB v2; 5-HT signalling; non-protein signaling; PMID 23328530
- Htr7 (5-hydroxytryptamine receptor 7): listed by CellChatDB v2; 5-HT signalling; non-protein signaling; PMID 23328530